cysHP-sat-cysC-ylnDEF
Bacillus subtilis 168, DBTBS 4.1

Genes; Synonyms; Direction; Genome position; function, COG ID and conserved groups, where given
cysH; +; 1630382..1631083; COG0175EH; cysH-BAC
cysP; ylnA; +; 1631095..1632159; COG0306P
sat; ylnB; +; 1632208..1633356; COG2046P; sat-BAC
cysC; ylnC; +; 1633369..1633962; COG0529P; cysC-BAC cysC-STA
ylnD; +; 1633361..1634134; cysG-BAC
ylnE; +; 1634137..1634922
ylnF; +; 1634903..1635391
Operon evidence: Northern blotting (6.1 kb transcript)
Reference: Mansilla MC, et al. (2000), Genbank AJ000974
Comments:
Binding factor
Regulation; Location; Absolute position; Binding seq.(cis-element); Experimental evidence
SigA; Promoter; -39:+16; 1630064..1630118; AGTCGGGTTGACTTATGTTAGAATTGTGCTAAAATTTACTACAAATCTAAAAACT
Mansilla MC, et al. (2000): NB DP
Terminator sequence; Absolute position; Position from stop codon; Free energy [kcal/mol]
Downstream of
AATAAGCCAGAGCATACAAATGCTCTGGCTTTTCTTTATGCGGC >>>>>>>>>> <<<<<<<<<<
ylnF
